Candidate Homo sapiens genes, from OCR of the figure and alias matching: METTL3, CD40, CD80, TLR4, IGF2BP2, KLF12, METTL14, YTHDF1, SPRED2, CXCR2, ALKBH5, SLC16A3, STAT3, IGF2BP3, FTO, JUNB

Caption: Mechanism of m6A-mediated tumor regulation in the immune microenvironment. For example, in ovarian cancer, METTL3 affects NK cell-mediated immunity by regulating the APK/MAPK signaling pathway. IGF2BP3 further influences the immune response of CD8-positive T cells in lung cancer by positively regulating deubiquitination of PD-L1. Therefore, m6A regulators are essential for the regulation of tumor immune effects
Paper: N6-methyladenosine RNA methylation, a new hallmark of metabolic reprogramming in the immune microenvironment. Xiaoyue Li, et al. Front Immunol. 2024;15(NA). PMC11695279, F4
Pathway figure: M6A-mediated tumor regulation in the immune microenvironment
